FUT2 (HGNC:4013)
GO-CAM causal activity model. Organism: Homo sapiens.

Other statements:
- FUT2 (located in Golgi apparatus) [direct assay: PMID 30401457]

Gene products: FUT2